Ortholog: mating pheromone alpha-factor
KEGG ortholog K11234
Symbol: MFAL

[Pathways]
  MAPK signaling pathway - yeast (map04011)

[Genes in model organisms]
  Saccharomyces cerevisiae (budding yeast): MF(ALPHA)2, MF(ALPHA)1

[Cross-references]
  GO: 0000772

[References]
  Blumer KJ et al. The STE2 gene product is the ligand-binding component of the alpha-factor receptor of Saccharomyces cerevisiae. J Biol Chem 263:10836-42 (1988) PMID:2839507
